Pathway figure: A novel mechanism linking ROS/Src/caveolin-mediated activation of the EGFR-ERK signaling pathway to chronic Ang II exposure-induced EMT in cultured renal tubular epithelial cells
Paper: Angiotensin II Induces Epithelial-to-Mesenchymal Transition in Renal Epithelial Cells through Reactive Oxygen Species/Src/Caveolin-Mediated Activation of an Epidermal Growth Factor Receptor–Extracellular Signal-Regulated Kinase Signaling Pathway. Jianchun Chen, et al. Mol Cell Biol. 2012 Mar;32(5):981-991. PMC3295195, F10
Possible Homo sapiens genes, matched automatically to the figure's text: HBEGF, CAV1, EGFR

Caption: A novel mechanism linking ROS/Src/caveolin-mediated activation of the EGFR-ERK signaling pathway to chronic Ang II exposure-induced EMT in cultured renal tubular epithelial cells. Our studies utilizing the renal proximal tubular epithelial cells expressing functioning AT1 receptors suggest that binding of Ang II to the seven-transmembrane G-protein-coupled AT1 receptor activates metalloproteinase (Mpase)-dependent release of soluble HB-EGF, a natural EGFR ligand that binds and transactivates EGFR, as we have recently documented (), resulting in acute signaling leading to ERK activation; such ligand-activated ERK signaling diminishes within 1 h (, , and C). The transient nature of this EGFR-ERK signaling is presumably due to the quick endocytosis of the ligand (HB-EGF)-activated EGFR through clathrin-coated pits, followed by degradation through the endosomal/lysosomal pathway (, ). Meanwhile, Ang II activation of AT1 receptors also leads to transactivation of EGFR through ROS-dependent Src kinase activation, which phosphorylates both caveolin-1 (Cav) at Y14 and EGFR at Y845, thus inducing association of EGFR with Cav and the adaptor proteins SHC and GRB2, resulting in prolonged EGFR-ERK signaling. In the case of chronic Ang II exposure, such prolonged signaling activity persists in the epithelial cells, leading to alterations in gene expression and consequently eliciting a phenotypic change to EMT.
